ecgonine methyl ester
Homo sapiens, Comparative Toxicogenomics Database, MeSH C034524

Interactions in context:
- BCHE protein mutant form results in increased chemical synthesis of ecgonine methyl ester (PMID 30080993)
- [BCHE protein mutant form results in increased metabolism of Cocaine] which results in increased chemical synthesis of ecgonine methyl ester (PMID 30080993)
